e- (cpd12713) in ModelSEED biochemistry

formula R, charge 0, mass 0.0; SMILES *

Synonyms: Electron; Elektron; beta; beta(-); beta-particle; e; e(-); electron

KEGG C05359; MetaCyc E-; ChEBI 10545

Formed in:
- 16 H2O + 16 ATP <=> 16 ADP + 16 Phosphate + 16 H+ + 8 e- (rxn05758, EC 1.18.6.1)
- 16 ADP + 16 Phosphate + 2 NH3 + 6 H+ + H2 <=> 16 H2O + 16 ATP + N2 + 8 e- (rxn06055, EC 1.18.6.1)
- 1-Phenylethanol <=> (S)-1-Phenylethanol + 2 e- (rxn06903, EC 1.1.-.-)
- (S)-1-Phenylethanol <=> 2 H+ + Acetophenone + 2 e- (rxn11652, EC 1.1.-.-, 1.1.1.311)
- H2O + 1-Formyl-2-indanone <=> CO2 + 2 H+ + 2-Indanone + 2 e- (rxn11658)
- 16 H2O + 16 ATP + 8 Reducedferredoxin <=> 16 ADP + 16 Phosphate + 16 H+ + 8 Oxidizedferredoxin + 8 e- (rxn11947, EC 1.18.6.1)
- 1-Phenylethanol <=> 2 H+ + Acetophenone + 2 e- (rxn31281, EC 1.1.-.-)
- (S)-1-Phenylethanol <=> 2 H+ + Acetophenone + e- (rxn31471)
- trdrd <=> 2 H+ + trdox + 2 e- (rxn32467)
- e- [inside] <=> e- [outside] (rxn32771)
- Sulfate <=> Sulfite + 2 e- (rxn40079, EC 1.8.-.-)
- a ubiquinol <=> 2 H+ + 2 e- + a ubiquinone (rxn53803)
Consumed in:
- 2 H+ + 2 e- <=> H2 (rxn05767, EC 1.18.6.1)
- 2 H+ + Hydrazine + 2 e- <=> NH3 (rxn05780, EC 1.18.6.1)
- 2 H+ + N2 + 2 e- <=> Diimine (rxn06245, EC 1.18.6.1)
- 2 H+ + 2 e- + Diimine <=> Hydrazine (rxn06783, EC 1.18.6.1)
- 6 H+ + DNTP + 6 e- <=> 2 H2O + Aminoparathion (rxn06902)
- 2 H+ + DDMU + 2 e- <=> DDMS (rxn06911, EC 1.3.-.-)
- 6 H+ + Nitrite + Quinol + 6 e- <=> 3 H2O + p-Aminophenol (rxn06920)
- O2 + 2 H+ + Fluorene + 2 e- <=> H2O + 9-Fluorenol (rxn06925, EC 1.14.-.-)
- H+ + 2,4-D + 2 e- <=> Cl- + 4-CPA (rxn06927, EC 1.97.1.-)
- O2 + 2 H+ + Anthracene + 2 e- <=> Anthracene-9,10-dihydrodiol (rxn11686, EC 1.14.-.-)
- 4 H+ + Hydrazine + 2 e- <=> 2 NH3 (rxn11949, EC 1.18.6.1)
- 2 S-Adenosyl-L-methionine + S + Dethiobiotin + 2 e- <=> 2 L-Methionine + BIOT + 2 5'-Deoxyadenosine (rxn14045, EC 2.8.1.6)
- S-Adenosyl-L-methionine + e- + Methylcobalamin + N-Adpt <=> L-Methionine + Vitamin B12r + 5'-Deoxyadenosine + N-Acetylphinothricin (rxn14047)
- O2 + 2 H+ + alpha-Pinene + 2 e- <=> H2O + Pinocarveol (rxn14086, EC 1.14.-.-)
- S-Adenosyl-L-methionine + e- + Methylcobalamin + N-Acetyldemethylphosphinothricin tripeptide <=> L-Methionine + Vitamin B12r + 5'-Deoxyadenosine + N-Acetylbialaphos (rxn14352)
- S-Adenosyl-L-methionine + 2-Hydroxyethylphosphonate + e- + Methylcobalamin <=> L-Methionine + Vitamin B12r + 5'-Deoxyadenosine + 2-Hydroxypropylphosphonate (rxn14364)
- O2 + 2 H+ + (+)-alpha-Pinene + 2 e- <=> H2O + Pinocarveol (rxn15610, EC 1.14.-.-)
- CO2 + 3 H+ + 2 e- <=> H2O + CO (rxn16153, EC 1.2.7.4, 1.2.99.2)
- CoA + CO2 + H+ + 2 e- + Methylcorrinoid <=> H2O + Acetyl-CoA + Corrinoid (rxn16164, EC 1.2.7.4, 1.2.99.2)
- NH3 + 2 H+ + NO + 3 e- <=> H2O + Hydrazine (rxn16640)
- 2 H+ + 2 e- + Ox-Glutaredoxins <=> Red-Glutaredoxins (rxn19838)
- FAD + 2 H+ + 2 e- <=> FADH2 (rxn20770)
- 2 e- + FeS-Proteins <=> FeS-Proteins-Reduced (rxn20771)
- Sulfate + 3 H+ + 2 e- <=> H2O + H2S2O3 (rxn22255)
- e- + 2 2,2'-azino-bis-(3-ethylbenzothiazoline-6-sulfonate) radical cation <=> 2 H+ + 2 2,2'-azino-bis-(3-ethylbenzothiazoline-6-sulfonate) (rxn22824, EC 1.10.3.-)
- e- + Oxidized-Plastocyanins <=> Plastocyanin-Reduced (rxn23077)
- 2 H+ + Plastoquinone A + 2 e- <=> Plastoquinol-9 (rxn23078)
- 2 NADP + 2 H+ + 4 e- <=> 2 NADPH (rxn25467)
- 3 H+ + Nitrate + 2 e- <=> H2O + Nitrite (rxn26151)
- 2 H+ + 2 e- + Ubiquinones <=> Ubiquinols (rxn26153)
- 2 H+ + Fumarate + 2 e- <=> Succinate (rxn26154)
- NAD + H+ + 2 e- <=> NADH (rxn26155)
- CO2 + H+ + 2 e- <=> Formate (rxn26156)
- 2 H+ + 2 e- + Menaquinones <=> Menaquinols (rxn26157)
- 2 H+ + Glycerone-phosphate + 2 e- <=> Glycerol-3-phosphate (rxn26179)
- 2 H+ + 2 e- + ETR-Quinones <=> ETR-Quinols (rxn26195)
- Pyruvate + 2 H+ + 2 e- <=> D-Lactate (rxn26266)
- 2 H+ + DMSO + 2 e- <=> H2O + Methyl sulfide (rxn26267)
- 3 H+ + (CH3)3NO + 2 e- <=> H2O + (CH3)3N (rxn26268)
- O2 + 4 H+ + 4 e- <=> 2 H2O (rxn26290)
- Pyruvate + 2 H+ + 2 e- <=> L-Lactate (rxn26299)
- 2 H+ + 2 e- + Ubiquinone-8 <=> Ubiquinol-8 (rxn26308)
- 2 H+ + Gluconolactone + 2 e- <=> beta-D-Glucose (rxn26392)
- CO2 + Acetate + 2 H+ + 2 e- <=> H2O + Pyruvate (rxn26393)
- 2 H+ + Orotate + 2 e- <=> S-Dihydroorotate (rxn26411)
- NH3 + 2 H+ + 2 e- + 2-Oxo-carboxylates <=> H2O + D-Amino-Acids (rxn26442)
- NH3 + Pyruvate + 2 H+ + 2 e- <=> H2O + D-Alanine (rxn26443)
- 2 Sulfate + 11 H+ + 8 e- <=> 5 H2O + H2S2O3 (rxn27207)
- 2 H+ + 2 e- + Ox-Thioredoxin <=> Red-Thioredoxin (rxn27319)
- 2 H+ + Nitrite + 2 e- <=> H2O + Nitrate (rxn28219)
- 2 H+ + 2 e- + Quinones <=> Reduced-Quinones (rxn28535)
- 7 H+ + Nitrite + 6 e- <=> 2 H2O + NH3 (rxn28790)
- 2 NAD + 2 H+ + 4 e- <=> 2 NADH (rxn30973)
- 2 H+ + Glycerone-phosphate + 2 e- <=> DL-Glyceryl 1-phosphate (rxn30986)
- 2 e- + Unknown-Quinones <=> Unknown-Quinols (rxn30987)
- 2 S-Adenosyl-L-methionine + 2 H+ + Dethiobiotin + 2 e- + S-donor <=> 2 L-Methionine + BIOT + 2 5'-Deoxyadenosine (rxn39281)
- O2 + 2 H+ + 2 e- + alpha-Pinene <=> H2O + Pinocarveol (rxn39712)
- 2 H+ + Tetrathionate + 2 e- <=> 2 H2S2O3 (rxn40039)
- 3 H+ + Hydroxylamine + 2 e- <=> H2O + NH3 (rxn40653)
- 4 H+ [inside] + Plastoquinone A [inside] + 2 e- [inside] <=> 2 H+ [outside] + Plastoquinol-9 [inside] (rxn40737)
- 6 H+ + Protoporphyrin + 6 e- <=> ProtoporphyrinogenIX (rxn40804)
- 2 H+ + Nitrous oxide + 2 e- <=> H2O + N2 (rxn41027)
- e- + Cytochromes-C-Oxidized <=> Cytochromes-C-Reduced (rxn41086)
- 2 H+ + Betaine aldehyde + 2 e- <=> Choline (rxn41096)
- 2 H+ + 5-10-Methylenetetrahydrofolate + 2 e- <=> 5-Methyltetrahydrofolate (rxn41208)
- Oxaloacetate + 2 H+ + 2 e- <=> L-Malate (rxn41703)
- 3 H+ + 2 e- + ETF-Oxidized <=> ETF-Reduced (rxn42011)
- 2 H+ + 2-Oxobutyrate + 2 e- <=> 2-Hydroxybutyrate (rxn42090)
- e- + Oxidized-ferredoxins <=> Reduced-ferredoxins (rxn42248)
- 2 H+ + 2 e- + Ubiquinone-6 <=> Ubiquinol-6 (rxn42264)
- O2 + 2 H+ + 2 e- <=> H2O2 (rxn42596)
- 4 H+ + N2 + 4 e- <=> Hydrazine (rxn42769)
- 2 H+ + Ascorbate radical + e- <=> L-Ascorbate (rxn43062)
- 3 H+ + Arsenate + 2 e- <=> H2O + Arsenite (rxn43176)
- 4 H+ + Nitrate + 3 e- <=> 2 H2O + NO (rxn43339)
- 2 H+ + Gluconolactone + 2 e- <=> D-Glucose (rxn43358)
- Glyoxalate + 2 H+ + 2 e- <=> Glycolate (rxn43441)
- 2 H+ + 2 e- + Rhodoquinones <=> Rhodoquinols (rxn43466)
- 2 H+ + 2 e- + caldariellaquinone <=> Caldariellaquinol (rxn43724)
- 3 H+ + 1-Pyrroline-5-carboxylate + 2 e- <=> L-Proline (rxn43768)
- e- + Cytochromes-C552-Ox <=> Cytochromes-C552-Red (rxn44016)
- 2 H+ + 2 NO + 2 e- <=> H2O + Nitrous oxide (rxn44201)
- 10 H+ + Nitrate + 8 e- <=> 3 H2O + NH3 (rxn44592)
- 4 H+ + Nitrite + 4 e- <=> H2O + Hydroxylamine (rxn44664)
- e- + Oxidized-Rusticyanins <=> Reduced-Rusticyanins (rxn44727)
- 2 H+ + 2 e- + Protein-L-methionine-S-S-oxides <=> H2O + Protein-L-methionine (rxn44769)
- Fe+3 + e- <=> Fe+2 (rxn45175)
- 2 H+ + 2 e- + Acceptor <=> Donor-H2 (rxn45331)
- e- + 2,2'-azino-bis-(3-ethylbenzothiazoline-6-sulfonate) radical cation <=> H+ + 2,2'-azino-bis-(3-ethylbenzothiazoline-6-sulfonate) (rxn45442)
- 3 H+ + 3-Hydroxy-L-1-pyrroline-5-carboxylate + 2 e- <=> trans-4-Hydroxy-L-proline (rxn45989)
- 3 H+ + BET + 2 e- <=> Betaine aldehyde hydrate (rxn46779)
- 2 H+ + 2 e- + Protein-L-methionine-R-S-oxides <=> H2O + Protein-L-methionine (rxn46954)
- e- + Oxidized-Azurins <=> Reduced-Azurins (rxn47030)
- H2O2 + 2 H+ + 2 e- <=> 2 H2O (rxn47080)
- H+ + Nitrite + e- <=> H2O + NO (rxn47181)
- O2 + NH3 + H+ + 2 e- <=> H2O + Hydroxylamine (rxn47404)
- 2 H+ + Orotate + 2 e- <=> (nothing) (rxn47828)
- NADP + H+ + 2 e- <=> NADPH (rxn47941)
- H+ + 2 e- + NAD-P-OR-NOP <=> NADH-P-OR-NOP (rxn48006)
- 6 H+ [inside] + Protoporphyrin [inside] + 6 e- [outside] <=> ProtoporphyrinogenIX [inside] (rxn59145)
- e- [outside] + Cytochromes-C-Oxidized [inside] <=> Cytochromes-C-Reduced [inside] (rxn59146)
- NH3 [inside] + 2 H+ [inside] + 2 e- [outside] + 2-Oxo-carboxylates [inside] <=> H2O [inside] + D-Amino-Acids [inside] (rxn59147)
- NAD [inside] + H+ [inside] + 2 e- [outside] <=> NADH [inside] (rxn59148)
- H+ [outside] + 2 e- [inside] + Pyridine oxide [outside] <=> H2O [outside] + Pyridine [outside] (rxn59149)
- e- [inside] + Cytochromes-C-Oxidized [outside] <=> Cytochromes-C-Reduced [outside] (rxn59150)
- e- [outside] + Oxidized-Rusticyanins [inside] <=> Reduced-Rusticyanins [inside] (rxn59151)
- 2 H+ [outside] + 2 NO [outside] + 2 e- [inside] <=> H2O [outside] + Nitrous oxide [outside] (rxn59152)
- 2 H+ [outside] + Gluconolactone [outside] + 2 e- [inside] <=> D-Glucose [outside] (rxn59153)
- 2 H+ [inside] + 2 e- [outside] + Ubiquinones [outside] <=> Ubiquinols [outside] (rxn59155)
- H2O2 [outside] + 2 H+ [outside] + 2 e- [inside] <=> 2 H2O [outside] (rxn59156)
- 3 H+ [inside] + Hydroxylamine [inside] + 2 e- [outside] <=> H2O [inside] + NH3 [inside] (rxn59157)
- 2 H+ [inside] + 5-10-Methylenetetrahydrofolate [inside] + 2 e- [outside] <=> 5-Methyltetrahydrofolate [inside] (rxn59158)
- 2 H+ [inside] + Plastoquinone A [outside] + 2 e- [outside] <=> Plastoquinol-9 [outside] (rxn59159)
- 2 H+ [outside] + 2 e- [inside] + Menaquinones [inside] <=> Menaquinols [inside] (rxn59160)
- Pyruvate [inside] + 2 H+ [inside] + 2 e- [outside] <=> L-Lactate [inside] (rxn59162)
- e- [inside] + an oxidized cytochrome cm552 [outside] <=> a reduced cytochrome cm552 [outside] (rxn59163)
- 4 H+ [inside] + Nitrate [inside] + 3 e- [outside] <=> 2 H2O [inside] + NO [inside] (rxn59165)
- e- [inside] + Oxidized-ferredoxins [outside] <=> Reduced-ferredoxins [outside] (rxn59166)
- FAD [inside] + 3 H+ [inside] + 2 e- [outside] <=> FADH2 [inside] (rxn59167)
- 3 H+ [inside] + 3-Hydroxy-L-1-pyrroline-5-carboxylate [inside] + 2 e- [outside] <=> trans-4-Hydroxy-L-proline [inside] (rxn59168)
- 2 H+ [outside] + DMSO [outside] + 2 e- [inside] <=> H2O [outside] + Methyl sulfide [outside] (rxn59169)
- 2 H+ [outside] + 2 e- [inside] + MK-9 [inside] <=> MKH2-9 [inside] (rxn59170)
- Glyoxalate [inside] + 2 H+ [inside] + 2 e- [outside] <=> Glycolate [inside] (rxn59172)
- 2 H+ [outside] + 2 e- [inside] + Protein-L-methionine-R-S-oxides [outside] <=> H2O [outside] + Protein-L-methionine [outside] (rxn59173)
- e- [outside] + Oxidized-Azurins [inside] <=> Reduced-Azurins [inside] (rxn59174)
- 2 H+ [inside] + 2 e- [outside] + Rhodoquinones [outside] <=> Rhodoquinols [outside] (rxn59175)
- e- [outside] + an oxidized cytochrome c6 [inside] <=> a reduced cytochrome c6 [inside] (rxn59176)
- 2 H+ [inside] + Glycerone-phosphate [inside] + 2 e- [outside] <=> Glycerol-3-phosphate [inside] (rxn59177)
- H+ [inside] + 2 e- [outside] + NAD-P-OR-NOP [inside] <=> NADH-P-OR-NOP [inside] (rxn59178)
- 5 H+ [inside] + Nitrite [inside] + 4 e- [outside] <=> H2O [inside] + Hydroxylamine [inside] (rxn59179)
- NH3 [inside] + Pyruvate [inside] + 2 H+ [inside] + 2 e- [outside] <=> H2O [inside] + D-Alanine [inside] (rxn59180)
- CO2 [outside] + H+ [outside] + 2 e- [inside] <=> Formate [outside] (rxn59181)
- O2 [inside] + e- [outside] <=> O2- [inside] (rxn59182)
- CO2 [inside] + Acetate [inside] + 2 H+ [inside] + 2 e- [outside] <=> H2O [inside] + Pyruvate [inside] (rxn59183)
- 2 H+ [inside] + 2 e- [outside] + Ubiquinone-6 [outside] <=> Ubiquinol-6 [outside] (rxn59185)
- O2 [inside] + NH3 [inside] + 2 H+ [inside] + 2 e- [outside] <=> H2O [inside] + Hydroxylamine [inside] (rxn59187)
- 2 H+ [outside] + Nitrite [outside] + e- [inside] <=> H2O [outside] + NO [outside] (rxn59188)
- 2 H+ [outside] + 2 e- [inside] + Ubiquinones [inside] <=> Ubiquinols [inside] (rxn59189)
- 2 H+ [inside] + 2 e- [outside] + Ubiquinone-8 [outside] <=> Ubiquinol-8 [outside] (rxn59190)
- NADP [inside] + H+ [inside] + 2 e- [outside] <=> NADPH [inside] (rxn59191)
- 10 H+ [inside] + Nitrate [inside] + 8 e- [outside] <=> 3 H2O [inside] + NH3 [inside] (rxn59192)
- Fe+3 [outside] + e- [inside] <=> Fe+2 [outside] (rxn59193)
- Sulfate [inside] + 3 H+ [inside] + 2 e- [outside] <=> H2O [inside] + H2S2O3 [inside] (rxn59195)
- 3 H+ [inside] + 2 e- [outside] + ETF-Oxidized [inside] <=> ETF-Reduced [inside] (rxn59196)
- 3 H+ [outside] + (CH3)3NO [outside] + 2 e- [inside] <=> H2O [outside] + (CH3)3N [outside] (rxn59197)
- e- [outside] + Oxidized-cytochromes-c2 [inside] <=> Reduced-cytochromes-c2 [inside] (rxn59198)
- 2 H+ [inside] + Betaine aldehyde [inside] + 2 e- [outside] <=> Choline [inside] (rxn59199)
- 4 H+ [outside] + Arsenate [outside] + 2 e- [inside] <=> H2O [outside] + Arsenite [outside] (rxn59200)
- 2 H+ [outside] + Plastoquinone A [inside] + 2 e- [inside] <=> Plastoquinol-9 [inside] (rxn59201)
- O2 [outside] + 4 H+ [outside] + 4 e- [inside] <=> 2 H2O [outside] (rxn59202)
- 2 H+ [inside] + 2 e- [outside] + ETR-Quinones [outside] <=> ETR-Quinols [outside] (rxn59203)
- e- [outside] + Oxidized-ferredoxins [inside] <=> Reduced-ferredoxins [inside] (rxn59205)
- 2 H+ [outside] + 2 e- [inside] + Protein-L-methionine-S-S-oxides [outside] <=> H2O [outside] + Protein-L-methionine [outside] (rxn59206)
- 8 H+ [outside] + Nitrite [outside] + 6 e- [inside] <=> 2 H2O [outside] + NH3 [outside] (rxn59207)
- 2 H+ [inside] + 2 e- [outside] + Menaquinones [outside] <=> Menaquinols [outside] (rxn59208)
- O2 [outside] + e- [inside] <=> O2- [outside] (rxn59209)
- Oxaloacetate [inside] + 2 H+ [inside] + 2 e- [outside] <=> L-Malate [inside] (rxn59210)
- e- [outside] + Cytochromes-C552-Ox [inside] <=> Cytochromes-C552-Red [inside] (rxn59212)
- 2 H+ [outside] + Nitrous oxide [outside] + 2 e- [inside] <=> H2O [outside] + N2 [outside] (rxn59213)
- 2 H+ [inside] + Orotate [inside] + 2 e- [outside] <=> (nothing) (rxn59214)
- 2 H+ [inside] + Fumarate [inside] + 2 e- [outside] <=> Succinate [inside] (rxn59215)
- NADP [outside] + H+ [outside] + 2 e- [inside] <=> NADPH [outside] (rxn59216)
- 2 H+ [inside] + 2 e- [outside] + Acceptor [inside] <=> Donor-H2 [inside] (rxn59218)
- 4 H+ [inside] + Arsenate [inside] + 2 e- [outside] <=> H2O [inside] + Arsenite [inside] (rxn59219)
- 8 H+ [inside] + Nitrite [inside] + 6 e- [outside] <=> 2 H2O [inside] + NH3 [inside] (rxn59220)
- 2 H+ [outside] + Nitrate [outside] + 2 e- [inside] <=> H2O [outside] + Nitrite [outside] (rxn59221)
- 2 H+ [inside] + Nitrate [inside] + 2 e- [outside] <=> H2O [inside] + Nitrite [inside] (rxn59222)
- O2 [outside] + 2 H+ [outside] + 2 e- [inside] <=> H2O2 [outside] (rxn59224)
- Ascorbate radical [inside] + e- [outside] <=> L-Ascorbate [inside] (rxn59225)
- e- [outside] + Oxidized-Plastocyanins [inside] <=> Plastocyanin-Reduced [inside] (rxn59226)
- 2 Sulfate [inside] + 11 H+ [inside] + 8 e- [outside] <=> 5 H2O [inside] + H2S2O3 [inside] (rxn59227)
- O2 [inside] + 4 H+ [inside] + 4 e- [outside] <=> 2 H2O [inside] (rxn59229)
- CO2 [inside] + 2 H+ [inside] + 2 e- [outside] <=> H2O [inside] + CO [inside] (rxn59231)
- 3 H+ [inside] + BET [inside] + 2 e- [outside] <=> Betaine aldehyde hydrate [inside] (rxn59232)
- 2 H+ [outside] + Tetrathionate [outside] + 2 e- [inside] <=> 2 H2S2O3 [outside] (rxn59234)
- 2 H+ [inside] + 2 e- [outside] <=> H2 [inside] (rxn59235)
- 2 H+ [outside] + Fumarate [outside] + 2 e- [inside] <=> Succinate [outside] (rxn59236)
- Pyruvate [inside] + 2 H+ [inside] + 2 e- [outside] <=> D-Lactate [inside] (rxn59237)
- 2 H+ [inside] + 2 e- [outside] + MK-9 [outside] <=> MKH2-9 [outside] (rxn59239)
- 2 H+ [inside] + 2-Oxobutyrate [inside] + 2 e- [outside] <=> 2-Hydroxybutyrate [inside] (rxn59240)
- 2 H+ [outside] + 2 e- [inside] + ETR-Quinones [inside] <=> ETR-Quinols [inside] (rxn59241)
- e- [inside] + Oxidized-Rusticyanins [outside] <=> Reduced-Rusticyanins [outside] (rxn59243)
- 2 H+ [inside] + 2 e- [outside] + caldariellaquinone [outside] <=> Caldariellaquinol [outside] (rxn59244)
- 3 H+ [inside] + 1-Pyrroline-5-carboxylate [inside] + 2 e- [outside] <=> L-Proline [inside] (rxn59245)
- 2 H+ [outside] + 2 e- [inside] <=> H2 [outside] (rxn59246)
- NAD [outside] + H+ [outside] + 2 e- [inside] <=> NADH [outside] (rxn59247)